D-alanine degradation in Pseudomonas putida (strain W619)

Class: Amino-acid degradation

Sub-pathway: NH(3) and pyruvate from D-alanine
Step 1 of 1: D-amino acid dehydrogenase, gene dadA (PputW619_0200), UniProt B1J4P3, EC 1.4.99.-
  a D-alpha-amino acid + A + H2O = a 2-oxocarboxylate + AH2 + NH4(+) [RHEA:18125]
  Cofactors: FAD
  Function: Oxidative deamination of D-amino acids.
